One subsystem of Smallbone2013 - Yeast metabolic model with linlog rate law (BioModels BIOMD0000000471), a genome-scale metabolic model of Saccharomyces cerevisiae S288C: 8 reactions.
The model assigns no subsystems; reactions are grouped by the KEGG pathway of their KEGG reaction, so a group may be only a fragment of its pathway.

reaction | equation | compartment | EC | gene rule | PMID
ATP phosphoribosyltransferase | ATP + PRPP <-> 5-phosphoribosyl-ATP + diphosphate | cell | - | - | -
phosphoribosyl-ATP pyrophosphatase | 5-phosphoribosyl-ATP <-> 1-(5-phosphoribosyl)-5'-AMP + diphosphate | cell | - | - | -
phosphoribosyl-AMP cyclohydrolase | 1-(5-phosphoribosyl)-5'-AMP <-> 1-(5-phospho-D-ribosyl)-5-[(5-phospho-D-ribosylamino)methylideneamino]imidazole-4-carboxamide | cell | - | - | -
1-(5-phosphoribosyl)-5-[(5-phosphoribosylamino)methylideneamino)imidazole-4-carboxamide isomerase | 1-(5-phospho-D-ribosyl)-5-[(5-phospho-D-ribosylamino)methylideneamino]imidazole-4-carboxamide <-> 5-[(5-phospho-1-deoxy-D-ribulos-1-ylamino)methylideneamino]-1-(5-phospho-D-ribosyl)imidazole-4-carboxamide | cell | - | - | -
Imidazole-glycerol-3-phosphate synthase | 5-[(5-phospho-1-deoxy-D-ribulos-1-ylamino)methylideneamino]-1-(5-phospho-D-ribosyl)imidazole-4-carboxamide + L-glutamine <-> AICAR + D-erythro-1-(imidazol-4-yl)glycerol 3-phosphate + L-glutamate | cell | - | - | -
imidazoleglycerol-phosphate dehydratase | D-erythro-1-(imidazol-4-yl)glycerol 3-phosphate <-> 3-(imidazol-4-yl)-2-oxopropyl dihydrogen phosphate | cell | - | - | -
histidinol-phosphate transaminase | 3-(imidazol-4-yl)-2-oxopropyl dihydrogen phosphate + L-glutamate <-> 2-oxoglutarate + L-histidinol phosphate | cell | - | - | -
histidinol-phosphatase | L-histidinol phosphate <-> L-histidinol + phosphate | cell | - | - | -

Subsystem: Histidine metabolism